Complex: CRL4-DCAF16 E3 ubiquitin ligase complex, CUL4B variant
Organism: Homo sapiens
Complex Portal accession: CPX-2414
Also called: (CRL4)DCAF16 complex
Assembly: Heterotetramer

E3 ubiquitin ligase which catalyzes the transfer of ubiquitin from an E2 enzyme to a substrate bound to a substrate receptor DCAF16. The complex is active in regulating serine biosynthesis, 1-carbon metabolism, and epigenetics by mono-ubiqitinating PHGDH (O43175). This increases PHGDH activity by facilitating tetramer formation, and thus increases the downstream levels of methyl donor S-adenosylmethionine (CHEBI:15414), thereby upregulating cell adhesion gene expression via SETD1A (O15047) -mediated histone methylation. Also mediates ubiquitination and proteasome-dependent degradation of nuclear proteins such a SPIN4 (Q56A73) which interacts with the trimethylated lysine-3 of histone H3 (H3K4me3).

Properties: The cullin protein (CUL4A/B) acts as an assembly factor that provides a scaffold for assembly of a RING box-domain protein (RBX1), the adaptor protein (DDB1) and a substrate receptor known as a DCAFs (DDB1 and Cullin4-Associated Factor) recruited by DDB1 which in turn recognize specific substrate proteins for ubiquitination. DDB1 uses one of its three beta-propeller domains to anchor to the N-terminal region of CUL4 whilst the other two form an interwoven double-propeller U-shaped fold which provide a binding surface for DCAF proteins.

Gene Ontology: regulation of gene expression, epigenetic (GO:0040029); Cul4B-RING E3 ubiquitin ligase complex (GO:0031465); ubiquitin protein ligase activity (GO:0061630); ubiquitin binding (GO:0043130)

Components:
RBX1 (E3 ubiquitin-protein ligase RBX1, UniProt P62877), 1 copy
CUL4B (Cullin-4B, UniProt Q13620), 1 copy
DDB1 (DNA damage-binding protein 1, UniProt Q16531), 1 copy
DCAF16 (DDB1- and CUL4-associated factor 16, UniProt Q9NXF7), 1 copy

EC: 2.3.2.27
Evidence: biological system reconstruction evidence based on inference from background scientific knowledge used in manual assertion (ECO:0005547)
References: PMID 34720086, PMID 33636084, PMID 16949367